A compound

Properties:
  Formula: C35H55N3O28R2

Reactions:
  UDP-N-acetyl-alpha-D-glucosamine + 3-beta-D-Glucuronosyl-3-beta-D-galactosyl-4-beta-D-galactosyl-O-beta-D-xylosylprotein <=> UDP + this compound (R07397, EC 2.4.1.223)

Pathways:
  Glycosaminoglycan biosynthesis - heparan sulfate / heparin (map00534)
  Metabolic pathways (map01100)

The compound described above: alpha-N-Acetyl-D-glucosaminyl-(1->4)-beta-D-glucuronosyl-(1->3)-beta-D-galactosyl-(1->3)-beta-D-galactosyl-(1->4)-beta-D-xylosylproteoglycan
KEGG compound C15656
Also called: [Protein]-3-O-(alpha-D-GlcNAc-(1->4)-beta-D-GlcA-(1->3)-beta-D-Gal-(1->3)-beta-D-Gal-(1->4)-beta-D-Xyl)-L-serine

Comment:
  Generic compound in reaction hierarchy
  Same as: G00162

Cross-references:
  PubChem: 17396645
  ChEBI: 80007
